The role of MYOF in membrane trafficking
Myoferlin, a Membrane Protein with Emerging Oncogenic Roles. Yimin Dong, et al. Biomed Res Int. 2019;2019:7365913. PMC6885792, F2

The role of MYOF in membrane trafficking. These trafficking processes have been identified in muscle fibers and other cells. They are also present in cancer cells. MYOF is present at the plasma and nucleus membrane as well as intracellular vesicle. It is involved in exocytosis, endocytosis, receptor internalization and recycling. For example, MYOF mediates endocytosis of transferrin by interacting with caveolin-1 (Cav-1) and dynamin-2 (Dyn-2). MYOF also directs vesicles containing VEGFR-2 to the plasma membrane to promote its surface expression and prevents it from proteasomal degradation. In addition, MYOF is responsible for internalization and recycling of receptors like IGF receptor. MYOF depletion redirects IGF receptor from recycling to a degradation pathway, which leads to mistrafficking of such receptor and disrupts IGF signaling. The secretion of lysosomal enzymes also requires MYOF, suggesting that this protein is widely involved in membrane trafficking.

Possible Homo sapiens genes, matched automatically to the figure's text: EGFR, MYOF, CAV1, VEGFA
